# BioQ regulon

Organism: Corynebacterium glutamicum ATCC 13032
Source: RegPrecise 3
Regulator type: Transcription factor
Regulation mode: repressor
Size: 7 genes in 3 operons
Method: comparative genomics reconstruction; positions are relative to the first gene's start codon

Regulated operons:
Operon bioA-bioD
  Site: ATTGAACACTGTTCAAT at -65 (score 6.1)
  bioA (cg2885): Adenosylmethionine-8-amino-7-oxononanoate aminotransferase (EC 2.6.1.62)
  bioD (cg2886): Dethiobiotin synthetase (EC 6.3.3.3)
Operon bioY-bioM-bioN
  Sites: CATGAACGCTGTTCAAA at -63 (score 5); GTTGAACACTGTTCAGG at -31 (score 5.6)
  bioY (cg2147): Substrate-specific component BioY of biotin ECF transporter
  bioM (cg2148): ATPase component BioM of energizing module of biotin ECF transporter
  bioN (cg2149): Transmembrane component BioN of energizing module of biotin ECF transporter
Operon bioB-cg0096
  Sites: TTTGAACAGTGTTCAAA at -156 (score 5.1); CTTGAACACTGTTCAAG at -135 (score 6.1)
  bioB (cg0095): Biotin synthase (EC 2.8.1.6)
  cg0096: conserved hypothetical protein

Biological process: Biotin biosynthesis
Effector: Biotin
Regulator family: TetR
Regulator locus tag: cg2309
Regulog: BioQ - Corynebacteriaceae
